BRR6, Brr6p (Saccharomyces cerevisiae S288c)
============================================

Lipid-related gene in the LIPID MAPS Proteome Database (LMP007148). Gene ID 852645. UniProt P53062.

Synonyms: -
Function: Required for mRNA nuclear export. Involved in the nuclear pore complex (NPC) distribution and nuclear envelope morphology. {ECO:0000269 PubMed:11483521, ECO:0000269 PubMed:15882446}.
Similarity: Belongs to the BRL1/BRR6 family
Similarity: Belongs to the BRL1/BRR6 family. {ECO:0000305}.
Subcellular Location: Nucleus membrane {ECO:0000269 PubMed:11483521, ECO:0000269 PubMed:14562095}; Multi- pass membrane protein {ECO:0000269 PubMed:11483521, ECO:0000269 PubMed:14562095}.
Subcellular Location: Nucleus membrane ; Multi- pass membrane protein {ECO:0000269 PubMed:11483521, ECO:0000269 PubMed:14562095}.
Subunit: Interacts with BRL1
Subunit: Interacts with BRL1. {ECO:0000269 PubMed:15882446}.
GO process: cellular lipid metabolic process (IGI); mRNA export from nucleus (IMP); nuclear envelope organization (IEA); protein export from nucleus (IMP)
GO component: integral component of membrane (IEA); nuclear envelope (IDA); nuclear membrane (IEA)
Domains: Brl1/Brr6_dom